acetylvalerenolic acid
Azumapecten farreri, Comparative Toxicogenomics Database, MeSH C037135

Effects on cell and tissue processes:
- [sodium arsenate affects hydrocarbon metabolic process] which results in increased abundance of acetylvalerenolic acid, in Gills (PMID 36459772)
